MNXR164112: reaction in the MetaNetX namespace

Reaction: an aequorin 1,2-dioxetan-3-one = an aequorin + 3 Ca(2+)
Mass and charge balanced.
Compounds:
- an aequorin 1,2-dioxetan-3-one (MNXM1096753; metacycM:Aequorin-dioxetanone), C20H14Ca3N3O3*4, charge 6, SMILES [*]CC1=N(~[*](~[Ca+2])(~[Ca+2])~[Ca+2])C(C2=CC=C([*])C=C2)=CN=C1NC1(CC2=CC=C([*])C=C2)OOC1=O
- an aequorin (MNXM1096754; metacycM:Aequorins), C20H14N3O3*4, charge 0, SMILES [*]~N1=C(C[*])C2=NC(CC3=CC=C([*])C=C3)(OO)C(=O)N2C=C1C1=CC=C([*])C=C1
- Ca(2+) (MNXM128; chebi:29108), Ca, charge 2, SMILES [Ca+2]

The same reaction in each source database:
- MetaCyc RXN-18874: an aequorin + 3 Ca2+ => an aequorin 1,2-dioxetan-3-one
